Pathway figure: Strontium Regulates the Proliferation and Differentiation of Isolated Primary Bovine Chondrocytes via the TGFB/SMAD Pathway
Paper: Strontium Regulates the Proliferation and Differentiation of Isolated Primary Bovine Chondrocytes via the TGFβ/SMAD Pathway. Siqi Liu, et al. Front Pharmacol. 2022;13:925302. PMC9197245, F7
Possible Homo sapiens genes, matched automatically to the figure's text: TGFB1, SMAD3, SMAD4, SMAD1, SMAD5, SMAD9, RUNX2, COL2A1, ACAN, COL10A1, SPP1, ALPL
Possible Mus musculus genes, matched automatically to the figure's text: Tgfb1, Smad3, Smad4, Smad1, Smad5, Smad9, Runx2, Col2a1, Acan, Col10a1, Spp1, Alpl

Caption: Schematic of the proposed mechanism whereby Sr affects proliferation and differentiation of bovine chondrocytes via the transforming growth factor β (TGFβ) signaling pathway. Sr shifts the signaling of TGFβ1 to SMAD family member 3 (SMAD3) by promoting activin receptor-like kinase 5 (ALK5) expression and inhibiting ALK1 expression. Phosphorylation of SMAD3 and SMAD1/5/9 after binding with SMAD4 transfers them into the nucleus to regulate gene transcription. An increase in pSMAD3 promotes the expression of type Ⅱ Collagen α1 (COL2A1) and aggrecan (ACAN). pSMAD1/5/9 induces type Ⅹ Collagen α1 (COL10A1), secreted phosphoprotein 1 (SPP1), vascular endothelial growth factor (VEGFA), and alkaline phosphatase (ALPL) by stimulating the function of runt-related transcription factor 2 (RUNX2). The increase in the pSMAD3 can inhibit the function of RUNX2 to decrease the COL10A1, SPP1, and ALPL expression.
